Pathway figure: Notch signaling in the pathogenesis, progression and identification of potential targets for cholangiocarcinoma (Review)
Paper: Notch signaling in the pathogenesis, progression and identification of potential targets for cholangiocarcinoma (Review). Peeranate Vanaroj, et al. Mol Clin Oncol. 2022 Mar;16(3):66. PMC8825743, F1

Caption: Notch signaling pathway in CCA cells. Notch ligands, such as members of the DLL or the JAG family, attach to the Notch receptors to activate the ADAM and γ-secretase enzymes. The ADAM cleaves NECD outside the cell membrane and the γ-secretase enzyme cleaves the NICD inside of the cell membrane. After being cleaved, the NICD translocates to the nucleus and interacts with the DNA-binding protein to promote expression of the target genes, such as Hes and Hey, which are associated with proliferation, migration and, invasion of CCA cells. CCA, cholangiocarcinoma; Hes, hairy and enhancer of split; Hey, Hes-related to YRPW motif; ADAM, a disintegrin and metalloprotease; NECD, Notch extracellular domain; NICD, Notch intracellular domain; DLL, delta-like family; JAG, Jagged family.
